receptor
Organism: Homo sapiens
Source: CellTalkDB, role

Members (780):
- A1BG, ABCA1, ACKR1, ACKR2, ACKR3, ACKR4, ACVR1, ACVR1B, ACVR1C, ACVR2A, ACVR2B, ACVRL1, ADCY1, ADCY7, ADCY8, ADCY9, ADCYAP1R1, ADGRB2, ADGRE2, ADGRE5, ADGRG1, ADGRL1, ADGRL2, ADGRL4, ADGRV1, ADIPOR1, ADIPOR2, ADORA1, ADORA2A, ADORA2B, ADRA2A, ADRA2B, ADRB2, ADRB3, AGER, AGR2, AGTR1, AGTR2, ALCAM, ALK, ALOX5, AMFR, AMHR2, ANTXR1, APCDD1, APLNR, APLP1, APLP2, AQP1, AQP5
- AQP6, AR, ART1, ASGR1, ASGR2, ATP1A3, ATP6AP2, ATRN, AVPR1A, AVPR1B, AVPR2, AXL, BAMBI, BCAM, BDKRB1, BDKRB2, BEX3, BMPR1A, BMPR1B, BMPR2, BOC, BRS3, C1QBP, C3AR1, C5AR1, C5AR2, CACNA1C, CADM1, CALCR, CALCRL, CANX, CATSPER1, CAV1, CCBE1, CCKAR, CCKBR, CCR1, CCR10, CCR2, CCR3, CCR4, CCR5, CCR6, CCR7, CCR8, CCR9, CCRL2, CD151, CD163, CD19
- CD1A, CD1B, CD1D, CD2, CD200R1, CD209, CD22, CD247, CD27, CD28, CD300LF, CD33, CD36, CD3D, CD3G, CD4, CD40, CD44, CD46, CD47, CD48, CD5, CD53, CD63, CD68, CD69, CD72, CD74, CD79A, CD80, CD81, CD82, CD9, CD93, CDH2, CDH5, CDH7, CDON, CELSR2, CFTR, CHRM1, CHRM3, CHRNA4, CHRNA7, CLDN4, CLEC10A, CLEC12A, CLEC4M, CMKLR1, CMKLR2
- CNGA2, CNR1, CNR2, CNTFR, CNTN1, CNTNAP1, CNTNAP2, COL13A1, COL17A1, CR1, CR2, CRHR1, CRHR2, CRLF1, CSF1R, CSF2RA, CSF2RB, CSF3R, CSPG4, CTLA4, CX3CR1, CXCR1, CXCR2, CXCR3, CXCR4, CXCR5, CXCR6, DCBLD2, DCC, DCHS1, DDR1, DDR2, DPP4, DRD2, DRD4, DSG1, DSG2, DSG3, DYSF, EDA2R, EDAR, EDNRA, EDNRB, EGFR, ENG, ENPEP, EPHA1, EPHA10, EPHA2, EPHA3
- EPHA4, EPHA5, EPHA6, EPHA7, EPHA8, EPHB1, EPHB2, EPHB3, EPHB4, EPHB6, EPOR, ERAP1, ERBB2, ERBB3, ERBB4, ESAM, ESR1, EZR, F11R, F2R, F2RL1, F2RL2, F2RL3, F3, FAP, FAS, FCER1A, FCGR1A, FCGR2A, FCRL4, FFAR2, FGFR1, FGFR2, FGFR3, FGFR4, FGFRL1, FLRT3, FLT1, FLT3, FLT4, FPR1, FPR2, FPR3, FSHR, FZD1, FZD10, FZD2, FZD3, FZD4, FZD5
- FZD6, FZD7, FZD8, FZD9, GABBR2, GALR1, GALR2, GALR3, GAS1, GCGR, GFRA1, GFRA2, GFRA3, GFRA4, GFRAL, GHR, GHRHR, GHSR, GIPR, GJB2, GLP1R, GLP2R, GLRA2, GNRHR, GP1BA, GP1BB, GP6, GP9, GPC1, GPC2, GPC4, GPC5, GPIHBP1, GPNMB, GPR151, GPR171, GPR182, GPR20, GPR25, GPR35, GPR37, GPR37L1, GPR39, GPR42, GPR75, GPR84, GPRC6A, GRIN2A, GRIN2B, GRIN2C
- GRIN2D, GRM1, GRM3, GRM4, GRM5, GRM7, GRPR, GUCY2C, GUCY2D, HAVCR2, HCRTR1, HCRTR2, HFE, HHIP, HJV, HLA-F, HMMR, HRH1, HRH2, HRH3, HRH4, HTR1A, HTR1B, HTR1D, HTR1E, HTR1F, HTR2A, HTR2B, HTR2C, HTR4, HTR5A, HTR6, HTR7, ICOS, IFITM1, IFNAR1, IFNAR2, IFNGR1, IFNGR2, IFNLR1, IGF1R, IGF2R, IGFLR1, IL10RA, IL10RB, IL11RA, IL12RB1, IL12RB2, IL13RA1, IL13RA2
- IL15RA, IL17RA, IL17RB, IL17RC, IL17RE, IL18BP, IL18R1, IL18RAP, IL1R1, IL1R2, IL1RAP, IL1RAPL1, IL1RL1, IL1RL2, IL20RA, IL20RB, IL21R, IL22RA1, IL22RA2, IL23R, IL27RA, IL2RA, IL2RB, IL2RG, IL31RA, IL36RN, IL3RA, IL4R, IL5RA, IL6R, IL6ST, IL7R, IL9R, INSR, ITGA1, ITGA10, ITGA11, ITGA2, ITGA2B, ITGA3, ITGA4, ITGA5, ITGA6, ITGA7, ITGA8, ITGA9, ITGAD, ITGAE, ITGAL, ITGAM
- ITGAV, ITGAX, ITGB1, ITGB2, ITGB3, ITGB4, ITGB5, ITGB6, ITGB7, ITGB8, IZUMO1R, KCNA3, KCND1, KCND2, KCNJ10, KCNJ15, KCNJ4, KCNN4, KCNQ1, KCNQ3, KCNQ5, KDR, KEL, KIDINS220, KIR2DL1, KIR2DL3, KIR2DL4, KIR3DL1, KIR3DL2, KISS1R, KIT, KL, KLB, KLRB1, KLRC1, KLRC2, KLRD1, KLRF1, KLRF2, KLRG1, KLRG2, KLRK1, KREMEN1, KREMEN2, LAMP1, LAT, LDLR, LEPR, LGR4, LGR5
- LGR6, LHCGR, LIFR, LILRA1, LILRA4, LILRB1, LILRB2, LINGO1, LMBR1L, LPAR1, LPAR2, LPAR3, LPAR4, LRP1, LRP10, LRP2, LRP4, LRP5, LRP6, LRP8, LRRC4, LRRC4C, LSR, LTBR, LY96, LYVE1, MAG, MAGED1, MARCO, MAS1, MC1R, MC2R, MC3R, MC4R, MC5R, MCAM, MCFD2, MCHR1, MCHR2, MDGA1, MERTK, MET, MFRP, MGRN1, MIP, MLNR, MMP24, MPL, MRC2, MRGPRX1
- MRGPRX2, MS4A4A, MSN, MST1R, MTNR1A, MTNR1B, MTTP, MUC1, MUC5AC, MUC6, MUSK, MYLK, MYLK2, NCR3, NCSTN, NECTIN1, NECTIN2, NECTIN3, NECTIN4, NEO1, NGFR, NMBR, NMUR1, NMUR2, NOTCH1, NOTCH2, NOTCH3, NOTCH4, NPBWR1, NPBWR2, NPFFR1, NPFFR2, NPR1, NPR2, NPR3, NPSR1, NPTN, NPTXR, NPY1R, NPY2R, NPY4R, NPY5R, NRCAM, NRP1, NRP2, NRSN1, NRXN1, NRXN2, NRXN3, NT5E
- NTRK1, NTRK2, NTRK3, NTSR1, NTSR2, OCLN, OGFR, OLR1, OPRD1, OPRK1, OPRL1, OPRM1, OR1G1, OSMR, OXTR, P2RX7, P2RY12, PDCD1, PDCD2, PDE1A, PDE1B, PDE1C, PDGFRA, PDGFRB, PECAM1, PGLYRP1, PHEX, PIGR, PILRA, PLA2R1, PLAUR, PLD1, PLD2, PLGRKT, PLPP6, PLSCR4, PLXNA1, PLXNA2, PLXNA3, PLXNA4, PLXNB1, PLXNB2, PLXNB3, PLXNC1, PLXND1, PRLHR, PRLR, PROCR, PROKR1, PROKR2
- PTCH1, PTCH2, PTGDR, PTGDR2, PTGER2, PTGER3, PTGER4, PTGIR, PTH1R, PTH2R, PTK7, PTPRA, PTPRB, PTPRC, PTPRF, PTPRG, PTPRK, PTPRM, PTPRS, PTPRU, PTPRZ1, PVR, QRFPR, RACK1, RAMP1, RAMP2, RAMP3, RECK, RET, RHAG, RHBDF2, RHBDL2, RIPK1, ROBO1, ROBO2, ROBO4, ROR1, ROR2, RPSA, RTN4R, RTN4RL1, RXFP1, RXFP2, RXFP3, RXFP4, RXRA, RYK, RYR1, RYR2, S1PR1
- S1PR3, S1PR4, S1PR5, SCARA5, SCARB1, SCARF1, SCN10A, SCN4A, SCN5A, SCN8A, SCTR, SCUBE2, SDC1, SDC2, SDC3, SDC4, SELE, SELL, SELP, SIGIRR, SIGLEC10, SIRPA, SLC16A2, SLC17A7, SLC18A2, SLC18A3, SLC1A5, SLC2A2, SLC37A1, SLC40A1, SLC4A11, SLC6A19, SMAD3, SMAP1, SMO, SORCS2, SORCS3, SORL1, SORT1, SPN, SSTR1, SSTR2, SSTR3, SSTR4, SSTR5, ST14, STAB2, STRA6, TACR1, TACR2
- TACR3, TBXA2R, TECTA, TECTB, TEK, TFR2, TFRC, TGFBR1, TGFBR2, TGFBR3, THBD, THY1, TIE1, TLR1, TLR2, TLR4, TLR5, TLR6, TLR7, TLR9, TMED5, TMEM219, TMEM67, TMPRSS6, TNFRSF10A, TNFRSF10B, TNFRSF10C, TNFRSF10D, TNFRSF11A, TNFRSF11B, TNFRSF12A, TNFRSF13B, TNFRSF13C, TNFRSF14, TNFRSF17, TNFRSF18, TNFRSF19, TNFRSF1A, TNFRSF1B, TNFRSF21, TNFRSF25, TNFRSF4, TNFRSF6B, TNFRSF8, TNFRSF9, TPO, TRADD, TRAF2, TRAF3, TREM2
- TRHR, TRPC3, TRPC5, TRPM2, TRPM3, TRPV1, TRPV6, TSHR, TSPAN1, TSPAN10, TSPAN12, TSPAN14, TSPAN15, TSPAN17, TSPAN5, TYRO3, TYROBP, UNC5A, UNC5B, UNC5C, UNC5D, UTS2R, VANGL2, VIPR1, VIPR2, VLDLR, VSIR, VTCN1, XCR1, ZNRF3